Automatic matches of the figure's words to Homo sapiens gene names (unchecked): DROSHA, DICER1, SCPEP1, ATP6AP1

Caption: The canonical pathway of miRNA biogenesis in animal cells. This figure is modified from Yu et al., and Graves and Zeng, 2012 [,].
Paper: Potential Impact of MicroRNA Gene Polymorphisms in the Pathogenesis of Diabetes and Atherosclerotic Cardiovascular Disease. Imadeldin Elfaki, et al. J Pers Med. 2019 Dec;9(4):51. PMC6963792, F1
Pathway figure: Canonical pathway of miRNA biogenesis in animal cells
